Reaction: H2O + Sulbenicillin <-> Substituted beta-amino acid (SABIO-RK)

Aeromonas hydrophila: beta-lactamase (EC 3.5.2.6).
  H2O + Sulbenicillin => Substituted beta-amino acid; rate law Michaelis-Menten; recombinant; pH 6.5, 30 °C; kcat/Km(Sulbenicillin) 2100 M^-1 s^-1, Km(Sulbenicillin) 0.00023 ± 1e-05 M, kcat 0.5 s^-1
Bacillus cereus: beta-lactamase (EC 3.5.2.6), P14488. Source: Kinetic analysis of extension of substrate specificity with Xanthomonas maltophilia, Aeromonas hydrophila, and Bacillus cereus metallo-beta-lactamases (PMID 7695305).
  H2O + Sulbenicillin => Substituted beta-amino acid
  values for wildtype, pH 6.5, 30.0 °C: kcat/Km(Sulbenicillin) 1.93e+05 M^-1 s^-1
Stenotrophomonas maltophilia: beta-lactamase (EC 3.5.2.6).
  H2O + Sulbenicillin => Substituted beta-amino acid; rate law Michaelis-Menten; pH 6.5, 30 °C; kcat 225 s^-1, kcat/Km(Sulbenicillin) 1.2e+06 M^-1 s^-1, Km(Sulbenicillin) 0.00019 ± 5e-06 M